IL-1B produced by aggressive breast cancer cells
IL-1β produced by aggressive breast cancer cells is one of the factors that dictate their interactions with mesenchymal stem cells through chemokine production. Pauline Escobar, et al. Oncotarget. 2015 Oct 6;6(30):29034-29047. PMC4745709, F6

Aggressive breast cancer cells secreted IL-1β or other factors that remain to be discovered that activate NF-kB pathway in MSCs. Triggering of NF-kB will enhance the production of chemokines by MSCs, which in turn increase the invasive properties of cancer cells.

Possible Homo sapiens genes, matched automatically to the figure's text: PF4, IL1B, NFKB1, CXCL8, CXCL9, PPBP, CXCL3, CXCL6, CXCL13, CXCL12, CXCL14, CXCL2, CXCL10, CXCL1, CXCL5, CXCL11
